IRC23 (SGD:S000005570)
Organism: Saccharomyces cerevisiae S288C
Type: Gene Ontology causal activity model

Annotated activities:
- IRC23 has no recorded biological process [GO_REF:0000015]
- IRC23 has no recorded molecular function [GO_REF:0000015]
Other statements:
- IRC23 (located in endoplasmic reticulum) [PMID 14562095]